# lipopolysaccharide export system permease protein
KEGG ortholog K11720
Symbol: lptG

[Pathways]
ABC transporters (map02010)

[Functional classification]
KEGG Orthology (KO) > Brite Hierarchies > Protein families: signaling and cellular processes > Transporters
Transporters > ABC transporters, prokaryotic type > ABC-2 type and other transporters > Lipopolysaccharide transporter

[Genes in model organisms]
Escherichia coli K-12 MG1655: lptG
Pseudomonas aeruginosa PAO1: PA3827
Synechocystis sp. PCC 6803: sll0496, slr0882

[Cross-references]
COG: COG0795
TC: 3.A.1.152 1.B.42.1

[References]
Ruiz N et al. Identification of two inner-membrane proteins required for the transport of lipopolysaccharide to the outer membrane of Escherichia coli. Proc Natl Acad Sci U S A 105:5537-42 (2008) doi:10.1073/pnas.0801196105
